Pathway: L-tryptophan biosynthesis
Organism: Opitutus terrae (strain DSM 11246 / JCM 15787 / PB90-1)

Class: Amino-acid biosynthesis

Sub-pathway: L-tryptophan from chorismate
Step 4 of 5: Indole-3-glycerol phosphate synthase, gene trpC (Oter_3554), UniProt B1ZW79, EC 4.1.1.48
  1-(2-carboxyphenylamino)-1-deoxy-D-ribulose 5-phosphate + H(+) = (1S,2R)-1-C-(indol-3-yl)glycerol 3-phosphate + CO2 + H2O [RHEA:23476]
  Evidence for the pathway: by sequence model
Step 5 of 5: Tryptophan synthase alpha chain, gene trpA (Oter_2556), UniProt B1ZT49, EC 4.2.1.20
  (1S,2R)-1-C-(indol-3-yl)glycerol 3-phosphate + L-serine = D-glyceraldehyde 3-phosphate + L-tryptophan + H2O [RHEA:10532]
  Evidence for the pathway: by sequence model
